ITGA10: pathway-derived functional interactions
Reactome functional interaction network. Organism: Homo sapiens.

ITGA10 acts on [catalysis, same complex] FYN.
ITGA10 is acted on by [catalysis, same complex, shared input] PTK2, PTK2B.
ITGA10 is functionally linked, without direction, to [same complex, shared input] ACTB, ACTBL2, ACTG1, ACTN1, ACTN2, ACTN4, CAV1, CHL1, COL10A1, COL11A1, COL11A2, COL12A1, COL13A1, COL14A1, COL15A1, COL16A1, COL17A1, COL1A1, COL1A2, COL20A1, COL27A1, COL2A1, COL3A1, COL4A1, COL4A2, COL4A3, COL4A4, COL4A5, COL4A6, COL5A1, COL5A2, COL5A3, COL6A1, COL6A2, COL6A3, COL8A1, COL8A2, COL9A1, COL9A2, COL9A3, FLNA, FLNB, FN1, LAMA1, LAMA2, LAMA3, LAMA4, LAMA5, LAMB1, LAMB2, LAMB3, LAMB4, LAMC1, LAMC2, LAMC3, NTN4, VCL.
ITGA10 is functionally linked, without direction, to [same complex] ITGB1, ITGB2, ITGB4, ITGB5, ITGB6, ITGB7, ITGB8, ITGBL1.
ITGA10 is functionally linked, without direction, to [shared input] LIMS1, PARVA, PARVB.